# glutamate receptor 2
KEGG ortholog K05198
Symbol: GRIA2

[Pathways]
* cAMP signaling pathway (map04024)
* Neuroactive ligand-receptor interaction (map04080)
* Neuroactive ligand signaling (map04082)
* Circadian entrainment (map04713)
* Long-term potentiation (map04720)
* Retrograde endocannabinoid signaling (map04723)
* Glutamatergic synapse (map04724)
* Dopaminergic synapse (map04728)
* Long-term depression (map04730)
* map04900 (map04900)
* Amyotrophic lateral sclerosis (map05014)
* Huntington disease (map05016)
* Spinocerebellar ataxia (map05017)
* Pathways of neurodegeneration - multiple diseases (map05022)
* Cocaine addiction (map05030)
* Amphetamine addiction (map05031)
* Nicotine addiction (map05033)

[Diseases]
* Neurodevelopmental disorder with glutamatergic synapse dysfunction (H02705)
* Neurodevelopmental disorder with language impairment and behavioral abnormalities (H02887)

[Functional classification]
* KEGG Orthology (KO) > Brite Hierarchies > Protein families: signaling and cellular processes > Ion channels
* Ion channels > Ligand-gated channels > Glutamate (ionotropic)

[Genes in model organisms]
* Homo sapiens (human): GRIA2
* Mus musculus (house mouse): Gria2
* Rattus norvegicus (rat): Gria2
* Danio rerio (zebrafish): gria2a, gria2b

[Cross-references]
* GO: 0004971 0005234 0015277
* TC: 1.A.10.1.13

[References]
* Sun W et al. Primary structure and functional expression of the AMPA/kainate receptor subunit 2 from human brain. Neuroreport 5:441-4 (1994) PMID:8003671
